Reaction: H2O + Z-Gly-Pro-AMC <-> Z-Gly-Pro + 7-Amino-4-methylcoumarin (SABIO-RK)

Bos taurus: prolyl oligopeptidase (EC 3.4.21.26), FAP (A5D7B7). Source: Purification, identification and characterisation of seprase from bovine serum (PMID 15313476).
  - Z-Gly-Pro-AMC + H2O => 7-Amino-4-methylcoumarin + Z-Gly-Pro; tissue serum; rate law Michaelis-Menten; pH 7.2, 37 °C; Km(Z-Gly-Pro-AMC) 0.00027 M, concentration(Z-Gly-Pro-AMC) 0 to 0.001 M
  - Z-Gly-Pro-AMC + H2O => 7-Amino-4-methylcoumarin + Z-Gly-Pro; tissue serum; inhibited by Z-Gly-Pro-Ala; rate law Inhibition; pH 7.2, 37 °C; concentration(Z-Gly-Pro-AMC) 0.001 M, Ki(Z-Gly-Pro-Ala) 0.0008626 M
  - H2O + Z-Gly-Pro-AMC => Z-Gly-Pro + 7-Amino-4-methylcoumarin; tissue serum; inhibited by Z-Gly-Pro-Met; rate law Inhibition; pH 7.2, 37 °C; Ki(Z-Gly-Pro-Met) 0.0005547 M, concentration(Z-Gly-Pro-AMC) 0.001 M
  - H2O + Z-Gly-Pro-AMC => 7-Amino-4-methylcoumarin + Z-Gly-Pro; tissue serum; inhibited by Z-Gly-Pro-Tyr; rate law Inhibition; pH 7.2, 37 °C; Ki(Z-Gly-Pro-Tyr) 0.0006328 M, concentration(Z-Gly-Pro-AMC) 0.001 M
  - H2O + Z-Gly-Pro-AMC => 7-Amino-4-methylcoumarin + Z-Gly-Pro; tissue serum; inhibited by Z-Gly-Pro-Ser; rate law Inhibition; pH 7.2, 37 °C; concentration(Z-Gly-Pro-AMC) 0.001 M, Ki(Z-Gly-Pro-Ser) 0.0006728 M
  - Z-Gly-Pro-AMC + H2O => 7-Amino-4-methylcoumarin + Z-Gly-Pro; tissue serum; inhibited by Z-Gly-Pro-Leu; rate law Inhibition; pH 7.2, 37 °C; Ki(Z-Gly-Pro-Leu) 0.000688 M, concentration(Z-Gly-Pro-AMC) 0.001 M
  - H2O + Z-Gly-Pro-AMC => Z-Gly-Pro + 7-Amino-4-methylcoumarin; tissue serum; inhibited by Z-Gly-Pro-Glu; rate law Inhibition; pH 7.2, 37 °C; Ki(Z-Gly-Pro-Glu) 0.0007489 M, concentration(Z-Gly-Pro-AMC) 0.001 M
  - Z-Gly-Pro-AMC + H2O => 7-Amino-4-methylcoumarin + Z-Gly-Pro; tissue serum; inhibited by Z-Gly-Pro-His; rate law Inhibition; pH 7.2, 37 °C; concentration(Z-Gly-Pro-AMC) 0.001 M, Ki(Z-Gly-Pro-His) 0.0007691 M
  - Z-Gly-Pro-AMC + H2O => Z-Gly-Pro + 7-Amino-4-methylcoumarin; tissue serum; inhibited by Z-Gly-Pro-Phe; rate law Inhibition; pH 7.2, 37 °C; Ki(Z-Gly-Pro-Phe) 0.0004615 M, concentration(Z-Gly-Pro-AMC) 0.001 M
  - H2O + Z-Gly-Pro-AMC => Z-Gly-Pro + 7-Amino-4-methylcoumarin; tissue serum; inhibited by Z-Gly-Pro-Phe-His; rate law Inhibition; pH 7.2, 37 °C; Ki(Z-Gly-Pro-Phe-His) 0.0002069 M, concentration(Z-Gly-Pro-AMC) 0.001 M
  - H2O + Z-Gly-Pro-AMC => Z-Gly-Pro + 7-Amino-4-methylcoumarin; tissue serum; inhibited by Z-Gly-Pro-Phe-His-Arg; rate law Inhibition; pH 7.2, 37 °C; concentration(Z-Gly-Pro-AMC) 0.001 M, Ki(Z-Gly-Pro-Phe-His-Arg) 0.0003094 M
  - H2O + Z-Gly-Pro-AMC => Z-Gly-Pro + 7-Amino-4-methylcoumarin; tissue serum; inhibited by Z-Gly-Pro-Phe-His-Arg-Ser; rate law Inhibition; pH 7.2, 37 °C; Ki(Z-Gly-Pro-Phe-His-Arg-Ser) 0.0004017 M, concentration(Z-Gly-Pro-AMC) 0.001 M
  - Z-Gly-Pro-AMC + H2O => 7-Amino-4-methylcoumarin + Z-Gly-Pro; tissue serum; inhibited by Z-Gly-Pro-Met-His; rate law Inhibition; pH 7.2, 37 °C; Ki(Z-Gly-Pro-Met-His) 0.0002703 M, concentration(Z-Gly-Pro-AMC) 0.001 M
  - H2O + Z-Gly-Pro-AMC => Z-Gly-Pro + 7-Amino-4-methylcoumarin; tissue serum; inhibited by Z-Gly-Pro-Met-His-Arg; rate law Inhibition; pH 7.2, 37 °C; Ki(Z-Gly-Pro-Met-His-Arg) 0.0003339 M, concentration(Z-Gly-Pro-AMC) 0.001 M
  - H2O + Z-Gly-Pro-AMC => Z-Gly-Pro + 7-Amino-4-methylcoumarin; tissue serum; inhibited by Z-Gly-Pro-Met-His-Arg-Ser; rate law Inhibition; pH 7.2, 37 °C; concentration(Z-Gly-Pro-AMC) 0.001 M, Ki(Z-Gly-Pro-Met-His-Arg-Ser) 0.0004741 M
  - H2O + Z-Gly-Pro-AMC => Z-Gly-Pro + 7-Amino-4-methylcoumarin; tissue serum; inhibited by Z-Gly-Leu-Phe-His; rate law Inhibition; pH 7.2, 37 °C; Ki(Z-Gly-Leu-Phe-His) 0.001474 M, concentration(Z-Gly-Pro-AMC) 0.001 M
  - H2O + Z-Gly-Pro-AMC => 7-Amino-4-methylcoumarin + Z-Gly-Pro; tissue serum; inhibited by Diisopropyl fluorophosphate; IC50(Diisopropyl fluorophosphate) 1e-07 M, rate const. 3333 M^-1 s^-1
Bos taurus: prolyl oligopeptidase (EC 3.4.21.26), PREP (Q9XTA2). Source: Purification, identification and characterisation of seprase from bovine serum (PMID 15313476).
  - H2O + Z-Gly-Pro-AMC => Z-Gly-Pro + 7-Amino-4-methylcoumarin; tissue serum; inhibited by Z-Phe-Pro-Benzothiazol; concentration(Z-Gly-Pro-AMC) 2e-05 M, IC50(Z-Phe-Pro-Benzothiazol) 4.5e-08 M
  - Z-Gly-Pro-AMC + H2O => 7-Amino-4-methylcoumarin + Z-Gly-Pro; tissue serum; inhibited by JTP-4819; concentration(Z-Gly-Pro-AMC) 2e-05 M, IC50(JTP-4819) 8e-10 M